L-Histidine_biomass (cpd29806) in ModelSEED biochemistry

Formed in:
- L-Histidyl-tRNA(His) <=> tRNA(His) + L-Histidine_biomass (rxn31128)
- L-Histidine <=> L-Histidine_biomass (rxn34289)